ATX2 (SGD:S000005605)
Organism: Saccharomyces cerevisiae S288C
Type: Gene Ontology causal activity model

Annotated activities:
- ATX2 has manganese ion transmembrane transporter activity [mutant phenotype: PMID 8887660]
- ATX2 acts in intracellular manganese ion homeostasis [mutant phenotype: PMID 8887660]
Other statements:
- ATX2 (located in Golgi membrane) [direct assay: PMID 8887660]
- ATX2 (located in endoplasmic reticulum) [high throughput direct assay: PMID 26928762]
- ATX2 (located in late endosome) [direct assay: PMID 25713143]
- ATX2 (located in trans-Golgi network) [direct assay: PMID 25713143]